Nudix hydrolase family
Organism: Homo sapiens
Source: HGNC, mainclass

Members (24):
DCP2, NUDT1, NUDT10, NUDT11, NUDT12, NUDT13, NUDT14, NUDT15, NUDT16, NUDT16L1, NUDT17, NUDT18, NUDT19, NUDT2, NUDT21, NUDT22, NUDT3, NUDT4, NUDT5, NUDT6, NUDT7, NUDT8, NUDT9, TRPM2